Candidate Homo sapiens genes, from OCR of the figure and alias matching: MTOR, ATF6, RHEB, CDK4, NDRG1
Candidate Mus musculus genes, from OCR of the figure and alias matching: Mtor, Atf6, Rheb, Cdk4, Ndrg1

Caption: Signaling pathways involved in the switch between proliferation and dormancy. Proliferation to dormancy switch seems to be mediated by interactions between surface receptors such as UPR and integrins, mitogenic signaling from the Ras-extracellular signal-regulated kinase (ERK) pathway, and stress induced signaling from the p38 pathway. In particular, the switch toward phosphorylation of ERK1/2 favors proliferation, while predominant phosphorylation of p38 leads to a G0/G1 arrest, growth arrest and survival that result in dormancy.
Paper: Tumor Dormancy and Interplay with Hypoxic Tumor Microenvironment. Elena Butturini, et al. Int J Mol Sci. 2019 Sep;20(17):4305. PMC6747268, F4
Pathway figure: Signaling pathways involved in the switch between proliferation and dormancy
